Kinetic measurements of one enzymatic reaction
Lupinus angustifolius: cyanoalanine nitrilase (EC 3.5.5.4), NIT4B (Q3LRV4). Source: Cyanide metabolism in higher plants: cyanoalanine hydratase is a NIT4 homolog (PMID 16786295).
  - forward direction; tissue cotyledon; rate law Michaelis-Menten; recombinant; pH 8, 30 °C; Vmax 0.0001146 ± 1.03e-05 katal g^-1, Km(3-Cyano-L-alanine) 0.00093 ± 0.00014 M, concentration(unknown compound) 0.0006 to 0.0014 mg/ml, concentration(3-Cyano-L-alanine) 0 to 0.005 M
Lupinus angustifolius: cyanoalanine nitrilase (EC 3.5.5.4), NIT4A (Q5QGZ8). Source: Cyanide metabolism in higher plants: cyanoalanine hydratase is a NIT4 homolog (PMID 16786295).
  - forward direction; tissue cotyledon; rate law Michaelis-Menten; recombinant; pH 8, 30 °C; Km(3-Cyano-L-alanine) 0.00118 ± 0.00011 M, concentration(unknown compound) 0.0006 to 0.0014 mg/ml, Vmax 0.000477 ± 3.03e-05 katal g^-1, concentration(3-Cyano-L-alanine) 0 to 0.005 M

Reaction: 2 H2O + 3-Cyano-L-alanine <-> L-Aspartate + NH3 (SABIO-RK)